A KEGG ortholog group

## Reactions catalysed
- ATP + Shikimate <=> ADP + Shikimate 3-phosphate (R02412)
- Shikimate + NADP+ <=> 3-Dehydroshikimate + NADPH + H+ (R02413)
- 2-Dehydro-3-deoxy-D-arabino-heptonate 7-phosphate <=> 3-Dehydroquinate + Orthophosphate (R03083)
- 3-Dehydroquinate <=> 3-Dehydroshikimate + H2O (R03084)
- Phosphoenolpyruvate + Shikimate 3-phosphate <=> Orthophosphate + 5-O-(1-Carboxyvinyl)-3-phosphoshikimate (R03460)
- 3-Dehydroshikimate + NADP+ <=> 3,5-Dehydroshikimate + NADPH + H+ (R12885)

## Pathways
- Phenylalanine, tyrosine and tryptophan biosynthesis (map00400)
- Biosynthesis of various plant secondary metabolites (map00999)
- Metabolic pathways (map01100)
- Biosynthesis of secondary metabolites (map01110)
- Biosynthesis of amino acids (map01230)

## Modules
- Shikimate pathway, phosphoenolpyruvate + erythrose-4P => chorismate (M00022)

## Functional classification
- Enzymes > 1. Oxidoreductases > 1.1  Acting on the CH-OH group of donors > 1.1.1  With NAD+ or NADP+ as acceptor > 1.1.1.25  shikimate dehydrogenase (NADP+)
- Enzymes > 2. Transferases > 2.5  Transferring alkyl or aryl groups, other than methyl groups > 2.5.1  Transferring alkyl or aryl groups, other than methyl groups (only sub-subclass identified to date) > 2.5.1.19  3-phosphoshikimate 1-carboxyvinyltransferase
- Enzymes > 2. Transferases > 2.7  Transferring phosphorus-containing groups > 2.7.1  Phosphotransferases with an alcohol group as acceptor > 2.7.1.71  shikimate kinase
- Enzymes > 4. Lyases > 4.2  Carbon-oxygen lyases > 4.2.1  Hydro-lyases > 4.2.1.10  3-dehydroquinate dehydratase
- Enzymes > 4. Lyases > 4.2  Carbon-oxygen lyases > 4.2.3  Acting on phosphates > 4.2.3.4  3-dehydroquinate synthase

The ortholog described above: pentafunctional AROM polypeptide
KEGG ortholog K13830
Symbol: ARO1
EC: 4.2.3.4, 4.2.1.10, 1.1.1.25, 2.7.1.71, 2.5.1.19

## Genes in model organisms
- Saccharomyces cerevisiae (budding yeast): ARO1
- Schizosaccharomyces pombe (fission yeast): aro1

## Cross-references
- GO: 0003856 0003855 0004764 0004765 0003866

## References
- Duncan K et al. The pentafunctional arom enzyme of Saccharomyces cerevisiae is a mosaic of monofunctional domains. Biochem J 246:375-86 (1987) PMID:2825635
